exuR regulon
Bacillus subtilis subsp. subtilis str. 168, Abasy Atlas

Regulator gene: BSU12370, transcriptional regulator (LacI family)

Repressed targets (10):
- exuT (BSU12360), hexuronate transporter: weak evidence
- uxuA (BSU12340), mannonate dehydratase: weak evidence
- uxuB (BSU12350), fructuronate reductase: weak evidence
- yjmD (BSU12330), zinc-type alcohol dehydrogenase: weak evidence
- yjmB (BSU12310), putative Na+:altronate/mannonate symporter: weak evidence
- yjmC (BSU12320), oxidoreductase: weak evidence
- exuR (BSU12370), LacI family transcriptional regulator: weak evidence
- uxaA (BSU12390), altronate dehydratase: weak evidence
- uxaB (BSU12380), altronate oxidoreductase: weak evidence
- uxaC (BSU12300), uronate isomerase: weak evidence
